Reaction: Periplasmic lipopolysaccharide group O:50 with a very long O antigen polysaccharide [side 1] = Periplasmic lipopolysaccharide group O:50 with a very long O antigen polysaccharide [side 2]
Mass and charge balanced. Transport between compartments.
Compounds:
- Periplasmic lipopolysaccharide group O:50 with a very long O antigen polysaccharide (MNXM1092152; biggM:LPS50_VL)

The same reaction in each source database:
- BiGG: Periplasmic lipopolysaccharide group O:50 with a very long O antigen polysaccharide [model boundary] = Periplasmic lipopolysaccharide group O:50 with a very long O antigen polysaccharide [extracellular]
- BiGG: Periplasmic lipopolysaccharide group O:50 with a very long O antigen polysaccharide [extracellular] = Periplasmic lipopolysaccharide group O:50 with a very long O antigen polysaccharide [periplasm]

Names: Lipopolysaccharide with a very long O-antigenconsisting of 15 repeat unitsgroup O:50 export; Lipopolysaccharide with very long O-antigen consisting of 100 repeat units group O:50 lpt translocase via ATP binding cassette

Source identifiers: BiGG EX_LPS50_VL_e, BiGG LPS50TVL
MetaNetX MNXR156538
